SPSB2 (Homo sapiens): relations recorded in Comparative Toxicogenomics Database

SPSB2 is affected by acrylamide [PMID 32763439]; all-trans-retinoic acid [PMID 23724009]; atrazine [PMID 22378314]; benzo[a]pyrene [PMID 21632981]; bisphenol A [PMID 31601247]; cisplatin [PMID 27392435]; copper(II) sulfate [PMID 19549813]; decabromodiphenyl ether [PMID 24834073]; diazinon [PMID 22964155]; dioxygen [PMID 26516004]; formaldehyde [PMID 20655997]; hydralazine [PMID 17183730]; hydrogen peroxide [PMID 20044591]; menadione [PMID 20044591]; methyl methanesulfonate [PMID 23649840]; urethane [PMID 28818685]; valproic acid [PMID 17183730, 23179753, 25979313, 35594946].